Drug: Technetium Tc 99m fanolesomab (USP)
KEGG drug D06033
Also called: Leutech (TN)

[Properties]
* Type: Monoclonal antibody

[Efficacy]
* Diagnostic aid

[Classification]
* New drug approvals in the USA [br08319.html] > New molecular entities and new therapeutic biological products
* New drug approvals in the USA, Europe and Japan [br08328.html] > Approval dates by FDA, EMA and PMDA

[Comment]
* In vivo diagnostic for imaging sites of infection associated with polymorphonuclear neutrophil (PMN) accumulation

[Cross-references]
* CAS: 225239-31-6
* PubChem: 47207691
